Complex: High-throughput cluster 253
Organism: Saccharomyces cerevisiae S288C
Source: YHTP2008, clusters from affinity purification and mass spectrometry

Subunits:
1. PTC4
2. YDR186C